Automatic matches of the figure's words to Homo sapiens gene names (unchecked): AOC1, CYP2E1, NAPRT, PNP, SLC7A5, IDO2, QPRT, NMNAT2, DHCR24, GOT2, KYAT3, PARP1, NADSYN1, NADK, PARP4, SIRT1, HAAO, DHTKD1, DLD, NT5C2, NT5M, CYP8B1

Caption: Overview of the differentially expressed genes and DNA (hydroxy)methylation levels within the TRP metabolic pathway and NAD pathway. Within the TRP metabolic pathway, a total of 12 genes exhibited significant differential gene expression, while 20 genes were differentially expressed within the NAD pathway. Genes exhibiting up-regulation in expression are highlighted with red box, whereas those with down-regulation are indicated by blue box. Genes with altered DNA (hydroxy)methylation levels are denoted by circular markers, with distinct colors representing specific modifications: 5mC (green), 5hmC (purple), and 5uC (orange)
Paper: Alzheimer’s disease-specific transcriptomic and epigenomic changes in the tryptophan catabolic pathway. Kyonghwan Choe, et al. Alzheimers Res Ther. 2024;16(NA). PMC11607912, F3
Pathway figure: Differentially expressed genes and DNA (hydroxy)methylation levels within the TRP metabolic pathway and NAD pathway
